SynGO synapse annotation of Rps27a
Organism: Mus musculus
Type: Gene Ontology causal activity model
Rationale: 14/5/2018 Pim rule: NAS_CPLX_1 rationale: Polyribosomes are present in dendritic spines (PMID:12165474, electron microscopy). RS27A is a generally accepted constituent of the ribosome. No functions of RS27A are known independent from the ribosomal complex. Inference to term 'ribosome (GO:0005840)' part_of 'postsynapse (GO:0098794)' is trivial. C_ref CC: PMID:12165474 (dendritic spine head) P_inf CC: SynGO ID #3212 P_inf CC additional: - Biesemann et al.(2014), PMID:24413018, TableS1, prep:synapse - Boyken et al.(2013), PMID:23622064, TableS1, prep:sv - Takamori et al.(2006), PMID:17110340, TableS1, prep:sv - Distler et al.(2014), PMID:25211037, Table S1, prep:synapse Complex membership: RS27A protein is a fixed member of the 40S ribosomal subunit complex. - Shown in crystal structure (PMID:28138070, see Fig.1, name: es31) - GO annotations to 'structural constituent of ribosome' (ISO and IEA). Experimental description: "In-depth protein profiling of the postsynaptic density from mouse hippocampus using data-independent acquisition proteomics."

Annotated activities:
1. activity of Rps27a [author statement without traceable support: PMID 25211037]
   occurs in: ribosome (part of postsynapse) [PMID 25211037]

Gene products: Rps27a